MNXR119531: reaction in the MetaNetX namespace

Reaction: 2-amino-2-deoxy-D-mannitol (MNXM147718) + H(+) (MNXM1) + phosphate (MNXM9) = 2-amino-2-deoxy-mannitol-6-phosphate (MNXM34820) + H2O (WATER)
Mass and charge balanced.
Compounds:
- 2-amino-2-deoxy-D-mannitol (MNXM147718; chebi:192771), C6H15NO5, charge 0, SMILES N[C@H](CO)[C@@H](O)[C@H](O)[C@H](O)CO
- H(+) (MNXM1; mnx:PROTON), H, charge 1, SMILES [H+]
- phosphate (MNXM9; chebi:43474), HO4P, charge -2, SMILES [H]OP(=O)([O-])[O-]
- 2-amino-2-deoxy-mannitol-6-phosphate (MNXM34820; metacycM:CPD-16885), C6H15NO8P, charge -1, SMILES [NH3+][C@H](CO)[C@@H](O)[C@H](O)[C@H](O)COP(=O)([O-])[O-]
- H2O (WATER; mnx:WATER), H2O, charge 0, SMILES [H]O[H]
EC numbers: 3.1.3

The same reaction in each source database:
- MetaCyc RXN-15663: 2-amino-2-deoxy-mannitol-6-phosphate + H2O => 2-amino-2-deoxy-D-mannitol + phosphate
- ModelSEED rxn43317: H2O + 2-amino-2-deoxy-mannitol-6-phosphate = Phosphate + 2-amino-2-deoxy-D-mannitol
